Organism: Homo sapiens
Source: PhosphoSitePlus regulatory sites

Modified sites with a known effect (5):
- K597 sumoylation: VDHDIDMkSEQSHVE | function: molecular association, regulation | protein binding: PML (induced) | PMID 20501696
- K650 sumoylation: EVPSLVVkKEETVED | function: molecular association, regulation | protein binding: PML (induced) | PMID 20501696
- K651 sumoylation: VPSLVVKkEETVEDE | function: molecular association, regulation | protein binding: PML (induced) | PMID 20501696
- K740 sumoylation: EMNDKYVkKETCHQS | function: molecular association, regulation | protein binding: PML (induced) | PMID 20501696
- K794 sumoylation: CSALQHVkAECSQCS | function: molecular association, regulation | protein binding: PML (induced) | PMID 20501696

Protein: MORC3 (MORC family CW-type zinc finger 3)
Protein type: Cell cycle regulation; RNA-binding
UniProt: Q14149
